MNXR199273: reaction in the MetaNetX namespace

Reaction: alpha,alpha-trehalose + Very-long-chain alpha-carboxyacyl-CoA + Meromycoloyl-[acp Pks13] = CO2 + Trehalose mycolic-beta-ketoester + CoA + Acyl-carrier protein
Not balanced or not checked.
Compounds:
- alpha,alpha-trehalose (MNXM1364185; chebi:16551), C12H22O11, charge 0, SMILES OC[C@H]1O[C@H](O[C@H]2O[C@H](CO)[C@@H](O)[C@H](O)[C@H]2O)[C@H](O)[C@@H](O)[C@@H]1O
- Very-long-chain alpha-carboxyacyl-CoA (MNXM1562556; keggC:C22857), C27H43N7O19P3S*, charge 0, SMILES [*]CCCC(C(=O)O)C(=O)SCCNC(=O)CCNC(=O)[C@H](O)C(C)(C)COP(=O)(O)OP(=O)(O)OC[C@H]1O[C@@H](N2C=NC3=C2N=CN=C3N)[C@H](O)[C@@H]1OP(=O)(O)O
- Meromycoloyl-[acp Pks13] (MNXM1562573; keggC:C22874), C5H8OS*2, charge 0, SMILES [*]CCCCC(=O)S[*]
- CO2 (MNXM13; chebi:16526), CO2, charge 0, SMILES O=C=O
- Trehalose mycolic-beta-ketoester (MNXM1562574; keggC:C22875), C22H36O13*2, charge 0, SMILES [*]CCCCC(=O)C(CCC[*])C(=O)OC[C@H]1O[C@H](O[C@H]2O[C@H](CO)[C@@H](O)[C@H](O)[C@H]2O)[C@H](O)[C@@H](O)[C@@H]1O
- CoA (MNXM727276; chebi:57287), C21H32N7O16P3S, charge -4, SMILES CC(C)(COP(=O)([O-])OP(=O)([O-])OC[C@H]1O[C@@H](N2C=NC3=C2N=CN=C3N)[C@H](O)[C@@H]1OP(=O)([O-])[O-])[C@@H](O)C(=O)NCCC(=O)NCCS
- Acyl-carrier protein (MNXM740694; keggC:C00229), H4S*, charge 0, SMILES [H]S[*]([H])([H])[H]

The same reaction in each source database:
- KEGG R13275: Meromycoloyl-[acp Pks13] + Very-long-chain alpha-carboxyacyl-CoA + alpha,alpha-Trehalose <=> Trehalose mycolic-beta-ketoester + CoA + CO2 + Acyl-carrier protein
